Caption: Proposed model for ERF19 and NINJA roles in PTI. MAMP perception initiates PTI repression signaling, triggering the induction of ERF19, in parallel with PTI activation signals. Accumulation of ERF19 may transcriptionally induce negative regulators of PTI, which are likely to be involved in the suppression of PTI signaling. PTI responses such as callose deposition, induction of PDF and PR genes, and MAMP-induced growth arrest are turned down by the ERF19-mediated pathway. The repressor NINJA provides another layer of control on PTI signaling through negative regulation of ERF19 function.
Paper: NINJA-associated ERF19 negatively regulates Arabidopsis pattern-triggered immunity. Pin-Yao Huang, et al. J Exp Bot. 2019 Jan 30;70(3):1033-1047. PMC6363091, F8
Pathway figure: Proposed model for ERF19 and NINJA roles in PTI
